Thermodynamics of the reactions of citrate (si)-synthase (EC 4.1.3.7), NIST TECRDB

oxaloacetate(aq) + acetyl-CoA(aq) + H2O(l) = citrate(aq) + CoA(aq)
  Guynn R.W.; Gelberg H.J.; Veech R.L.; J. Biol. Chem.; 248 6957 (1973). Method: spectrophotometry. Buffer: potassium phosphate (0.025 mol dm-3).
  - K' 290000, T 311.15 K, pH 6.39, pMg 2.56, I 0.25 M, rating A
  - K' 409000, T 311.15 K, pH 6.52, pMg 2.56, I 0.25 M, rating A
  - K' 697000, T 311.15 K, pH 6.75, pMg 2.56, I 0.25 M, rating A
  - K' 595000, T 311.15 K, pH 6.79, pMg 2.56, I 0.25 M, rating A
  - K' 1230000, T 311.15 K, pH 7.2, pMg 2.56, I 0.25 M, rating A
  - K' 1730000, T 311.15 K, pH 7.28, pMg 2.56, I 0.25 M, rating A
  - K' 1030000, T 311.15 K, pH 7.1, pMg 5, I 0.25 M, rating A
  - K' 1090000, T 311.15 K, pH 7.1, pMg 4, I 0.25 M, rating A
  - K' 6750000, T 311.15 K, pH 6.94, pMg 1.52, I 0.25 M, rating A
  - K' 2260000, T 311.15 K, pH 7.11, pMg 2.56, I 0.25 M, rating A
  - K' 773000, T 311.15 K, pH 6.82, pMg 2.56, I 0.25 M, rating A
  - K' 733000, T 311.15 K, pH 6.91, pMg 2.56, I 0.25 M, rating A
  - K' 5400000, T 311.15 K, pH 7, pMg 1.7, I 0.25 M, rating A
  - K' 3110000, T 311.15 K, pH 7.06, pMg 2, I 0.25 M, rating A
  - K' 1340000, T 311.15 K, pH 6.82, pMg 2.56, I 0.25 M, rating A
  - K' 1290000, T 311.15 K, pH 7.09, pMg 3, I 0.25 M, rating A
  - K' 1530000, T 311.15 K, pH 7.08, pMg 2.56, I 0.25 M, rating A
  - K' 1140000, T 311.15 K, pH 7.05, pMg 2.56, I 0.25 M, rating A
  - K' 2420000, T 311.15 K, pH 7.35, pMg 2.56, I 0.25 M, rating A
  - K' 1800000, T 311.15 K, pH 7.22, pMg 2.56, I 0.25 M, rating A
  - K' 992000, T 311.15 K, pH 6.36, pMg 2.56, I 0.25 M, rating A
  - K' 1310000, T 311.15 K, pH 6.81, pMg 2.56, I 0.25 M, rating A
  - K' 418000, T 311.15 K, pH 6.42, pMg 2.56, I 0.25 M, rating A